# hemolysin (HlyC) family protein
KEGG ortholog K06189
Symbol: corC, tlyC

Functional classification
- KEGG Orthology (KO) > Brite Hierarchies > Protein families: signaling and cellular processes > Transporters
- Transporters > Other transporters > Pores ion channels

Genes in model organisms
- Escherichia coli K-12 MG1655: ybeX
- Pseudomonas aeruginosa PAO1: PA3983

Cross-references
- COG: COG4535
- TC: 1.C.126.1

References
- Gibson MM et al. Magnesium transport in Salmonella typhimurium: the influence of new mutations conferring Co2+ resistance on the CorA Mg2+ transport system. Mol Microbiol 5:2753-62 (1991) PMID:1779764
- ter Huurne AA et al. Characterization of three putative Serpulina hyodysenteriae hemolysins. Microb Pathog 16:269-82 (1994) PMID:7968456
